Pathway figure: A Mathematical Model of Bimodal Epigenetic Control of miR-193a in Ovarian Cancer Stem Cells
Paper: A Mathematical Model of Bimodal Epigenetic Control of miR-193a in Ovarian Cancer Stem Cells. Frank H. C. Cheng, et al. PLoS One. 2014;9(12):e116050. PMC4278842, F2
Text mining of the figure suggests these Homo sapiens genes: REM1, KIT, E2F6

Caption: (A) Activation of estrogen receptor (ER) signaling may increase the increase the transcription of E2F6 which may subsequently increase the expression of c-KIT through miR-193a mediated ceRNA mechanism. On the other hand, in addition to transcriptional repressor, E2F6 may lead to epigenetic silencing of the miR-193a promoter resulting in the up-regulation of c-KIT. The description for each number in the pathway is listed in . (B) The biochemical interaction for this proposed miR-193a regulatory network. Model variables names for molecule species are also given.
